Curated chemical-gene interactions, Comparative Toxicogenomics Database
Organism: Cyprinus carpio

The compound affects the expression of mRNA:
- BAX, BCL2, BMP4, CASP9, MEF2C, MYOD, TBX2 (PMID 34216793)

Interactions in context:
- [cyhalofop-butyl co-treated with the compound] affects the expression of BAX mRNA (PMID 34216793)
- [cyhalofop-butyl co-treated with the compound] affects the expression of BCL2 mRNA (PMID 34216793)
- [cyhalofop-butyl co-treated with the compound] affects the expression of BMP4 mRNA (PMID 34216793)
- [cyhalofop-butyl co-treated with the compound] affects the expression of CASP9 mRNA (PMID 34216793)
- [cyhalofop-butyl co-treated with the compound] affects the expression of MEF2C mRNA (PMID 34216793)
- [cyhalofop-butyl co-treated with the compound] affects the expression of MYOD mRNA (PMID 34216793)
- [cyhalofop-butyl co-treated with the compound] affects the expression of TBX2 mRNA (PMID 34216793)

Effects on cell and tissue processes:
- the compound affects embryo development, in Embryo, Nonmammalian (PMID 34216793)
- the compound affects embryonic body morphogenesis, in Embryo, Nonmammalian, Tail (PMID 34216793)
- the compound affects embryonic body morphogenesis, in Embryo, Nonmammalian, Pericardium (PMID 34216793)
- the compound affects embryonic body morphogenesis, in Embryo, Nonmammalian, Spine (PMID 34216793)
- the compound affects embryonic body morphogenesis, in Embryo, Nonmammalian (PMID 34216793)
- cyhalofop-butyl promotes the reaction [the compound affects embryonic body morphogenesis], in Embryo, Nonmammalian (PMID 34216793)
- the compound affects hatching, in Embryo, Nonmammalian (PMID 34216793)
- cyhalofop-butyl promotes the reaction [the compound affects hatching], in Embryo, Nonmammalian (PMID 34216793)

Compound: 2-Methyl-4-chlorophenoxyacetic Acid (MeSH D008456)
